atraric acid
Gallus gallus, Comparative Toxicogenomics Database, MeSH C480398

Interactions in context:
- atraric acid inhibits the reaction [[6-fluorotestosterone co-treated with Norgestrel] binds to and results in increased activity of AR protein] (PMID 33049310)
- atraric acid binds to and results in increased activity of ESR1 protein (PMID 33049310)
